RHEA:51876: 2-acylphloroglucinol 4-prenyltransferase

Enzyme classification: EC 2.5.1.136, 2-acylphloroglucinol 4-prenyltransferase
Equation: 2',4,4',6'-tetrahydroxychalcone + dimethylallyl diphosphate = desmethylxanthohumol + diphosphate
Participants:
- 2',4,4',6'-tetrahydroxychalcone: CHEBI:15413; formula C15H12O5, charge 0; SMILES O=C(/C=C/c1ccc(O)cc1)c1c(O)cc(O)cc1O
- dimethylallyl diphosphate [prenyl diphosphate(3−)]: CHEBI:57623; formula C5H9O7P2, charge -3; SMILES CC(C)=CCOP(=O)([O-])OP(=O)([O-])[O-]
- desmethylxanthohumol: CHEBI:80489; formula C20H20O5, charge 0; SMILES CC(C)=CCc1c(O)cc(O)c(C(=O)/C=C/c2ccc(O)cc2)c1O
- diphosphate [diphosphate(3−)]: CHEBI:33019; formula HO7P2, charge -3; SMILES O=P([O-])([O-])OP(=O)([O-])O
Reaction SMILES (left to right): O=C(/C=C/C1=CC=C(O)C=C1)C1=C(O)C=C(O)C=C1O.CC(C)=CCOP(=O)([O-])OP(=O)([O-])[O-]>>CC(C)=CCC1=C(O)C=C(O)C(C(=O)/C=C/C2=CC=C(O)C=C2)=C1O.O=P([O-])([O-])OP(=O)([O-])O
Status: approved, chemically balanced.
Cross-references: MetaCyc RXN-7820; KEGG R08003
Specific form of: a 2-acylphloroglucinol + dimethylallyl diphosphate = a 2-acyl-4-prenylphloroglucinol + diphosphate (RHEA:51752)

Enzymes curated in Swiss-Prot (1 proteins, 1 organisms):
- Humulus lupulus (European hop): PT1L, 2-acylphloroglucinol 4-prenyltransferase (A0A0B5A051; experimental; PMID:29760092)

Literature: PMID:22166201, PMID:25564559
